RISC-loading complex, TARBP2 variant
Organism: Homo sapiens
Complex Portal accession: CPX-134
Assembly: Heterodimer

Binds to precursor miRNAs (pre-miRNAs). DICER then cleaves approximately 22 nucleotides from the 5' end of the stem-loop to form mature double-stranded miRNAs. The duplex miRNA is then loaded onto Argonaute (AGO) proteins which, with the scaffolding proteins TNRC6, form the RNA-induced silencing complex (RISC). During this loading process, the passenger strand is removed from the RNA duplex leaving the guide strand. May also process pre-siRNAs.

Properties: L-shaped complex with a surface trench which probably forms the dsRNA substrate-binding pocket of the enzyme.

Gene Ontology: production of siRNA involved in RNA interference (GO:0030422); RISC complex assembly (GO:0070922); pre-miRNA processing (GO:0031054); production of miRNAs involved in gene silencing by miRNA (GO:0035196); miRNA binding (GO:0035198); RISC-loading complex (GO:0070578); double-stranded RNA binding (GO:0003725)

Components:
- TARBP2 (RISC-loading complex subunit TARBP2, UniProt Q15633), 1 copy
- DICER1 (Endoribonuclease Dicer, UniProt Q9UPY3), 1 copy

EC: 3.1.26.3
PDB structures: 4WYQ
EMDB maps: EMD-1646
hu.MAP: huMAP3_01680.1
Evidence: physical interaction evidence used in manual assertion (ECO:0000353); intact:EBI-981811
References: PMID 16271387, PMID 18178619, PMID 19820710, PMID 23661684, PMID 19836333